Organism: Homo sapiens
Source: iPTMnet

Substrates (phosphorylation sites) (1):
- MYL9 (myosin light chain 9): S20 (UniProt); T19 (UniProt); PMID 11942626

Enzyme: CIT (citron rho-interacting serine/threonine kinase)
